Smallbone2013 - Yeast metabolic model with linlog rate law (BioModels BIOMD0000000471): genome-scale metabolic model of Saccharomyces cerevisiae S288C

The model has 282 reactions, 657 metabolites and 0 genes. Metabolites by compartment: cell 650, extracellular 7.
The model assigns no subsystems; reactions are grouped by the KEGG pathway of their KEGG reaction, so a group may be only a fragment of its pathway.

Subsystems (reactions, genes):
- Reactions with no subsystem: 87, 0
- Purine metabolism: 24, 0
- Aminoacyl-tRNA biosynthesis: 20, 0
- Phenylalanine, tyrosine and tryptophan biosynthesis: 16, 0
- Pyrimidine metabolism: 13, 0
- Glycine, serine and threonine metabolism: 12, 0
- Valine, leucine and isoleucine biosynthesis: 11, 0
- One carbon pool by folate: 11, 0
- Glycerophospholipid metabolism: 10, 0
- Carbon fixation pathways in prokaryotes: 10, 0
- Cysteine and methionine metabolism: 10, 0
- Alanine, aspartate and glutamate metabolism: 10, 0
- Lysine biosynthesis: 9, 0
- Steroid biosynthesis: 9, 0
- Histidine metabolism: 8, 0
- Methane metabolism: 8, 0
- Pyruvate metabolism: 7, 0
- Terpenoid backbone biosynthesis: 7, 0
- Transport reactions: 7, 0
- Citrate cycle (TCA cycle): 6, 0
- Riboflavin metabolism: 5, 0
- Arginine and proline metabolism: 5, 0
- Carbon fixation in photosynthetic organisms: 5, 0
- Glyoxylate and dicarboxylate metabolism: 4, 0
- Glycolysis / Gluconeogenesis: 4, 0
- Valine, leucine and isoleucine degradation: 4, 0
- Starch and sucrose metabolism: 3, 0
- Lysine degradation: 3, 0
- Sphingolipid metabolism: 3, 0
- Glutathione metabolism: 3, 0
- Glucosinolate biosynthesis: 3, 0
- Amino sugar and nucleotide sugar metabolism: 3, 0
- Glycerolipid metabolism: 2, 0
- Pantothenate and CoA biosynthesis: 2, 0
- Sulfur metabolism: 2, 0
- Streptomycin biosynthesis: 2, 0
- Fructose and mannose metabolism: 2, 0
- Inositol phosphate metabolism: 2, 0
- Pentose and glucuronate interconversions: 2, 0
- Fatty acid biosynthesis: 1, 0
- Tetracycline biosynthesis: 1, 0
- Aflatoxin biosynthesis: 1, 0
- Propanoate metabolism: 1, 0
- Folate biosynthesis: 1, 0
- N-Glycan biosynthesis: 1, 0
- Porphyrin and chlorophyll metabolism: 1, 0
- Cyanoamino acid metabolism: 1, 0
- Butirosin and neomycin biosynthesis: 1, 0
- Synthesis and degradation of ketone bodies: 1, 0
- Butanoate metabolism: 1, 0
- Phenylalanine metabolism: 1, 0
- Tropane, piperidine and pyridine alkaloid biosynthesis: 1, 0
- Pentose phosphate pathway: 1, 0
- Sesquiterpenoid and triterpenoid biosynthesis: 1, 0
- Ubiquinone and other terpenoid-quinone biosynthesis: 1, 0
- Tyrosine metabolism: 1, 0
- Novobiocin biosynthesis: 1, 0
- Isoquinoline alkaloid biosynthesis: 1, 0
- Galactose metabolism: 1, 0

Biomass reaction growth: 1.1348 (1->3)-beta-D-glucan + 0.046 AMP + 59.276 ATP + 0.0447 CMP + 0.0036 dAMP + 0.0024 dCMP + 0.0024 dGMP + 0.0036 dTMP + 0.5185 glycogen + 0.046 GMP + 0.8079 mannan + 0.00099 riboflavin + 0.02 sulphate + 0.0234 trehalose + 0.0599 UMP + 1.1348 (1->6)-beta-D-glucan + 0.4588 Ala-tRNA(Ala) + 0.1607 Arg-tRNA(Arg) + 0.1017 Asn-tRNA(Asn) + 0.2975 Asp-tRNA(Asp) + 0.0066 Cys-tRNA(Cys) + 0.1054 Gln-tRNA(Gln) + 0.3018 Glu-tRNA(Glu) + 0.2904 Gly-tRNA(Gly) + 0.0663 His-tRNA(His) + 0.1927 Ile-tRNA(Ile) + 0.2964 Leu-tRNA(Leu) + 0.2862 Lys-tRNA(Lys) + 0.0507 Met-tRNA(Met) + 0.1339 Phe-tRNA(Phe) + 0.1647 Pro-tRNA(Pro) + 0.00039 phosphatidyl-L-serine + 0.001583 1-phosphatidyl-1D-myo-inositol + 0.1854 Ser-tRNA(Ser) + 0.1914 Thr-tRNA(Thr) + 0.0284 Trp-tRNA(Trp) + 0.102 Tyr-tRNA(Tyr) + 0.2646 Val-tRNA(Val) + 5.6e-05 14-demethyllanosterol + 0.000538625 inositol-P-ceramide D (C24) + 9.6e-05 episterol + 0.000125 ergosta-5,7,22,24(28)-tetraen-3beta-ol + 0.0056 ergosterol + 0.000812 ergosterol ester + 0.000892667 (S)-3-methyl-2-oxopentanoate + 0.000114 fecosterol + 3.2e-05 lanosterol + 0.00288 phosphatidylcholine + 0.000697 phosphatidylethanolamine + 0.000781 triglyceride + 1.5e-05 zymosterol => 59.276 ADP + 58.7 phosphate + 0.4588 tRNA(Ala) + 0.1607 tRNA(Arg) + 0.1017 tRNA(Asn) + 0.2975 tRNA(Asp) + 0.0066 tRNA(Cys) + 0.1054 tRNA(Gln) + 0.3018 tRNA(Glu) + 0.2904 tRNA(Gly) + 0.0663 tRNA(His) + 0.1927 tRNA(Ile) + 0.2964 tRNA(Leu) + 0.2862 tRNA(Lys) + 0.0507 tRNA(Met) + 0.1339 tRNA(Phe) + 0.1647 tRNA(Pro) + 0.1854 tRNA(Ser) + 0.1914 tRNA(Thr) + 0.0284 tRNA(Trp) + 0.102 tRNA(Tyr) + 0.2646 tRNA(Val)